Relations of Homo sapiens SLC5A11 in Comparative Toxicogenomics Database, through Pathway Commons
Pathway Commons computed the links between genes from records about chemicals. Many just mean that two genes share a chemical or a treatment in the cited papers.

SLC5A11 is affected by CGP 52608 [PMID 28238834]; N(alpha)-methyl-L-tryptophan [PMID 31054353]; N-Nitrosopyrrolidine [PMID 32234424]; O-methyleugenol [PMID 32234424]; S-(1,2-dichlorovinyl)-L-cysteine [PMID 35811015]; aflatoxin B1 [PMID 21641981]; aldehyde [PMID 25014914]; aristolochic acid A [PMID 33212167]; benzo[a]pyrene [PMID 20106945, 22316170, 26238291, 27901495]; bisphenol A [PMID 23146750, 25181051, 34947998]; butanal [PMID 26079696]; copper(II) sulfate [PMID 19549813]; lipopolysaccharide [PMID 35811015]; pentanal [PMID 26079696]; phenobarbital [PMID 19084549]; propanal [PMID 26079696]; rifampicin [PMID 27199754]; silicon dioxide [PMID 25895662]; sodium arsenite [PMID 28589171]; triclosan [PMID 30510588]; urethane [PMID 28818685].
SLC5A11 is in a complex with RORA.